Organisms with evidence: Glycine max, Arabidopsis thaliana, Limnanthes douglasii, Pisum sativum, Ricinus communis, Triticum aestivum, Vigna radiata
Source: PlantCyc 17.0

Reactions in order:
1. glycerone phosphate + NAD(P)H + H+ => sn-glycerol 3-phosphate + NAD(P)+ (EC 1.1.1.94)
   enzyme: glycerol-3-phosphate dehydrogenase (NAD(P)+) [Arabidopsis thaliana], encoded by GPDHp (AT5G40610); located in chloroplast. Note: GPDHp is one of the plastidic glycerol-3-phosphate dehydrogenases found in Arabidopsis thaliana. Its enzyme activity was confirmed through complementation of the gpsA mutant from E.coli and from in vitro enzymatic analyses. The N-terminal 55 amino acids of this protein were sufficient to direct a GFP fusion protein to the chloroplasts in mesophyll protoplasts.
2. an acyl-[acyl-carrier protein] + sn-glycerol 3-phosphate => a 2-lysophosphatidate + ACP (EC 2.3.1.15)
   no enzyme is linked to this step in the database
3. a 2-lysophosphatidate + an acyl-[acyl-carrier protein] => a phosphatidate + ACP (EC 2.3.1.51)
   enzyme: lysophosphatidate acyltransferase [Arabidopsis thaliana], encoded by ATS2 (AT4G30580)
4. CTP + a phosphatidate + H+ => a CDP-diacylglycerol + pyrophosphate (EC 2.7.7.41)
   enzyme: CDP-diacylglycerol synthase [Vigna radiata], gene not recorded. Note: CDP-diacylglycerol synthase (CDS) activity is largely located in the microsomal fraction of mung bean cells. Some activity is also found in the inner membrane of mitochondria. No further enzyme property information is available.
   enzyme: CDP-diacylglycerol synthase [Arabidopsis thaliana], encoded by CDS1 (AT1G62430); evidence: PMID 9085581. Note: A cDNA was cloned for the Arabidopsis CDP-diacylglycerol synthase (CDS). The CDS protein sequence does not contain any organelle targeting signal. The enzyme activity encoded by this clone was demonstrated by herterologous expression in E. coli. No further enzyme property information is available.
   enzyme: phosphatidate cytidylyltransferase [Arabidopsis thaliana], encoded by CDS3 (AT4G26770), CDS2 (AT4G22340)
   enzyme: phosphatidate cytidylyltransferase [Arabidopsis thaliana], encoded by CDS5 (AT3G60620), CDS4 (AT2G45150); located in plastid membrane, plastid
5. a CDP-diacylglycerol + sn-glycerol 3-phosphate => CMP + a phosphatidylglycerophosphate + H+ (EC 2.7.8.5)
   enzyme: CDP-diacylglycerol glycerol-3-phosphate 3-phosphatidyltransferase [Arabidopsis thaliana], encoded by AT2G39290; located in chloroplast, mitochondrion; evidence: PMID 12609031, 11741606, 12068104, 12514242. Note: The enzyme activity of pgs1 encoded phosphatidylglycerolphosphate synthase in Arabidopsis was demonstrated by expression and assay in E.coli. Two additional isoforms of phosphatidylglycerolphosphate synthase exist in Arabidopsis based on a sequence blast (At3g55030 and At4g04870). These two isoforms may be responsible for the biosynthesis of phosphatidylglycerol in mitochondria and the endoplasmic reticulum. In plant cells, phosphatidylglycerolphosphate synthase (PGPS) is located in mitochondria, plastids, and ER. Two PGPS have been characterized from Arabidopsis, PGPS1 and PGPS2. PGPS1 is dual-targeted to mitochondria and plastids, whereas PGPS2 is mainly found in the microsome fraction. Nonetheless, the two isozymes have similar properties. Both have a pH optimum of 8.5, a requirement for divalent cation, and very similar Kms for substrates in the micromolar range. Triton X-100 stimulates enzyme activity for both isozymes. The two isozymes are more active with CDP-dipalmitoylglycerol than with CDP-dioleoylglycerol. A study of the PGPS1 gene mutant, pgp1, indicates that the chloroplast- and mitocondion-targeted PGPS1 is indispensable for providing phosphatidylglycerol for chloroplasts, but is redundant for mitochondria. The authors concluded that phosphatidylglycerol, a precursor of cardiolipin, could be imported from ER to mitochondria.
   enzyme: phosphatidylglycerolphosphate synthase [Vigna radiata], gene not recorded; activated by Triton X-100; evidence: PMID 12232283, 11741606. Note: Phosphatidylglycerolphosphate synthase (PGPS) activity was detected in mitochondria isolated from mung bean seedlings. The properties of the mung bean mitochondrial PGPS is similar to the Arabidopsis PGPS1. The enzyme requires divalent cations. The highest activity was obtained in the presence of 3mM Mn2+. The mung bean PGPS is stimulated by triton X-100. The enzyme has distinctively higher activities with CDP-dipalmitoylglycerol than with CDP-dioleoylglycerol.
   enzyme: phosphatidylglycerolphosphate synthase [Arabidopsis thaliana], encoded by pgps2 (AT3G55030); evidence: PMID 12609031, 11741606. Note: In plant cells, phosphatidylglycerolphosphate synthase (PGPS) is located in mitochondria, plastids, and ER. Two PGPS have been characterized from Arabidopsis, PGPS1 and PGPS2. PGPS1 is dual-targeted to mitochondria and plastids, whereas PGPS2 is mainly found in the microsome fraction. Nonetheless, the two isozymes have similar properties. Both have a pH optimum of 8.5, a requirement for divalent cation, and very similar Kms for substrates in the micromolar range. Triton X-100 stimulates enzyme activity for both isozymes. The two isozymes are more active with CDP-dipalmitoylglycerol than with CDP-dioleoylglycerol.
6. a phosphatidylglycerophosphate + H2O => a phosphatidylglycerol + phosphate (EC 3.1.3.27)
   enzyme: phosphatidylglycerolphosphate phosphatase [Vigna radiata], gene not recorded; evidence: PMID 12232283. Note: Phosphatidylglycerolphosphate (PGP) phosphatase activity was detected in mitochondria isolated from mung bean seedlings. The enzyme requires divalent cations. The highest activity was obtained with 1mM Mg2+. The cation requirement for the PGP phosphatase is different than that of PGP synthase which catalyzes the immediate upstream reaction of PGP phosphatase. Whereas the highest activity of mung bean PGP synthase was achieved with Mn2+, Mn2+ is inhibitive to the mung bean PGP phosphatase in concentrations above 1 mM. The mung bean mitochondrial PGP phosphatase is stimulated by triton X-100. The enzyme has distinctively higher activities with dipalmitoylphosphatidylglycerolphosphate than with dioleoylphosphatidylglycerolphosphate. The substrate specificity towards saturated fatty acyl species is similar to that of the PGP synthase.

Genes (9): GPDHp, ATS2, CDS1, CDS3, CDS5, CDS4, CDS2, AT2G39290, pgps2

Pathway name: phosphatidylglycerol biosynthesis I

Identifier: PWY4FS-7
Pathway class: Phosphatidylglycerol Biosynthesis
Part of: superpathway of phospholipid biosynthesis II (plants)
Sub-pathways: CDP-diacylglycerol biosynthesis II
Expected taxonomic range: Viridiplantae
References: PMID 16774646

Summary:
This pathway occurs in the plastid. Plastid envelop and thylakoid membranes are predominated by glycolipids. Phosphatidylglycerol is the the only phospholipid found in chloroplast thylakoids, and is critical for the structural and functional integrity of the thylakoid membranes. In this pathway, phosphatidylglycerol is assembled de novo from the newly synthesized fatty acids (acyl-ACPs) within the plastid. It is also referred as the prokaryotic pathway. In Arabidopsis, this pathway accounts for about 85% of phosphatidylglycerol in the plastid.
